8-bromocyclic GMP
Rattus norvegicus, Comparative Toxicogenomics Database, MeSH C016276

8-bromocyclic GMP results in increased expression of protein:
- Prkg1 (PMID 12620371)
- Sod2 (PMID 14996425)
- Tp53 (PMID 9888876)

8-bromocyclic GMP results in increased expression of mRNA:
- Sod2 (PMID 14996425)

8-bromocyclic GMP results in decreased secretion of protein:
- Sst (PMID 17961553)

Interactions in context:
- 8-bromocyclic GMP inhibits the reaction [[EDN1 protein binds to and results in increased activity of EDNRB protein] which results in decreased activity of TH protein] (PMID 16023617)
- 8-bromocyclic GMP inhibits the reaction [[EDN3 protein binds to and results in increased activity of EDNRB protein] which results in decreased activity of TH protein] (PMID 16023617)
- 8-bromocyclic GMP inhibits the reaction [Glucose results in increased secretion of SPP1 protein] (PMID 20453393)
- Dinitrochlorobenzene inhibits the reaction [8-bromocyclic GMP inhibits the reaction [Glucose results in increased secretion of SPP1 protein]] (PMID 20453393)
- KT 5823 inhibits the reaction [8-bromocyclic GMP inhibits the reaction [Glucose results in increased secretion of SPP1 protein]] (PMID 20453393)
- N-(2-(4-bromocinnamylamino)ethyl)-5-isoquinolinesulfonamide inhibits the reaction [8-bromocyclic GMP inhibits the reaction [Glucose results in increased secretion of SPP1 protein]] (PMID 20453393)
- 8-bromocyclic GMP inhibits the reaction [1-oleoyl-2-acetylglycerol results in increased activity of TRPC6 protein] (PMID 20177073)
- 8-bromocyclic GMP inhibits the reaction [Glucose results in decreased expression of TXN1 protein] (PMID 20453393)

Effects on cell and tissue processes:
- 8-bromocyclic GMP inhibits the reaction [1H-(1,2,4)oxadiazolo(4,3-a)quinoxalin-1-one results in increased apoptotic process], in Motor Neurons, Cells, Cultured (PMID 9570801)
- 8-bromocyclic GMP results in decreased apoptotic process, in Motor Neurons, Cells, Cultured (PMID 9570801)
- 8-bromocyclic GMP results in increased apoptotic process, in Penis, Fibroblasts (PMID 14996430)
- 8-bromocyclic GMP results in increased apoptotic process, in Aorta, Endothelial Cells, Cells, Cultured (PMID 9888876)
- 8-bromocyclic GMP results in increased apoptotic process, in Myocytes, Cardiac, Cells, Cultured (PMID 11028503)
- EDN1 protein inhibits the reaction [8-bromocyclic GMP results in increased apoptotic process], in Aorta, Endothelial Cells, Cells, Cultured (PMID 9888876)
- 8-bromocyclic GMP results in increased chemical synaptic transmission, in Superior Cervical Ganglion (PMID 8894173)
- 8-bromocyclic GMP results in decreased monoatomic ion transport, in Urinary Bladder, Neurons, Afferent, Cells, Cultured (PMID 11431511)
- 8-bromocyclic GMP results in decreased vasoconstriction, in Kidney, Arterioles (PMID 2163775)
- 8-bromocyclic GMP results in increased vasodilation, in Coronary Vessels (PMID 9024015)
